References for The Porphyrin-based Nanopore (PorNP) Family (TC 1.D.55)

Satake, A., M. Yamamura, M. Oda, and Y. Kobuke. (2008). Transmembrane nanopores from porphyrin supramolecules. J. Am. Chem. Soc. 130: 6314-6315.